Organism: Xenopus laevis
Source: iPTMnet
Note: the organism is that of the substrates

Substrates (phosphorylation sites) (2):
- ensa.S (endosulfine alpha S homeolog): S67 (UniProt); PMID 21164013
- arpp19.L (cAMP regulated phosphoprotein 19kDa L homeolog): S67 (UniProt); PMID 21164013

Enzyme: GWL
